superpathway of 4-aminobutanoate degradation

Source: MetaCyc pathway diagram

Identifier: 4AMINOBUTMETAB-PWY

Processes:
1. 4-aminobutanoate + 2-oxoglutarate <=> glu + succinate semialdehyde
   catalysed by: PuuE; GabT; GABA-T (needs or is activated by PLP [mitochondrial matrix]) (inhibited by vigabatrin [mitochondrial matrix]); YGR019W; GabT (needs or is activated by PLP) (inhibited by carboxymethoxylamine, Hg2+, 5,5'-dithio-bis-2-nitrobenzoate, N-ethylmaleimide, gabaculine, phenylhydrazine, hydroxylamine)
2. NAD+ + H2O + succinate semialdehyde => NADH + succinate + 2 H+
   catalysed by: NmpF; succinate semialdehyde dehydrogenase (needs or is activated by glutarate semialdehyde [mitochondrial matrix]) (inhibited by Cr3+ [mitochondrial matrix], 4-hydroxybenzaldehyde [mitochondrial matrix], Zn2+ [mitochondrial matrix], Hg2+ [mitochondrial matrix], Cu2+ [mitochondrial matrix], disulfiram [mitochondrial matrix], 3-hydroxybenzaldehyde [mitochondrial matrix], Cd2+ [mitochondrial matrix]); PuuC; Sad; NAD-dependent succinate semialdehyde dehydrogenase; NAD-dependent succinate semialdehyde dehydrogenase (inhibited by AMP [mitochondrial matrix], PLP [mitochondrial matrix], ATP [mitochondrial matrix], 4-hydroxybenzaldehyde [mitochondrial matrix], ADP [mitochondrial matrix], NADH [mitochondrial matrix])
3. succinate semialdehyde + NADP+ + H2O => succinate + 2 H+ + NADPH
   catalysed by: Sad; Rv0234c (needs or is activated by Mg2+); succinate-semialdehyde dehydrogenase; GabD; GabD (inhibited by 3-methylbenzaldehyde)
